TUBB: innate immunity interactions
Curated in InnateDB. Organism: Homo sapiens.

ADRB2 interacts with TUBB (physical association). coimmunoprecipitation, epithelial cell, embryonic kidney cell line, PMID 23798571; affinity chromatography technology, PMID 23798571
APP interacts with TUBB (physical association). coimmunoprecipitation, brain, PMID 16049941
Complex of 16 interactors (physical association). pull down, epithelial cell, embryonic kidney cell line, PMID 21827211
Complex of 17 interactors (physical association). anti tag coimmunoprecipitation, epithelial cell, embryonic kidney cell line, PMID 21827211
Complex of 18 interactors (physical association). pull down, epithelial cell, embryonic kidney cell line, PMID 21827211
DISC1 interacts with TUBB (physical association). two hybrid, PMID 17043677
IL7R interacts with TUBB (physical association). anti bait coimmunoprecipitation, CD4-positive helper T cell, PMID 20167604
NDUFAF1 physically interacts with TUBB (physical interaction). tandem affinity purification, kidney cell line, PMID 17344420
RICTOR interacts with TUBB (physical association). coimmunoprecipitation, kidney cell line, PMID 17461779
TJP1 interacts with TUBB (physical association). gst pull down, epithelial cell, cervical cancer cell line, PMID 16944923; affinity chromatography technology, PMID 16944923
TUBB interacts with MYSM1 (physical association). pull down, epithelial cell, embryonic kidney cell line, PMID 17707232
TUBB interacts with STAU1 (physical association). tandem affinity purification, epithelial cell, embryonic kidney cell line, PMID 15121898; tandem affinity purification, epithelial cell, embryonic kidney cell line, PMID 16049941; affinity chromatography technology, PMID 23125841
TUBB interacts with TSGA10 (physical association). affinity chromatography technology, macrophage, peripheral blood, PMID 20797700
TUBB interacts with YWHAB (physical association). coimmunoprecipitation, epithelial cell, embryonic kidney cell line, PMID 15324660; affinity chromatography technology, PMID 15324660
TUBB interacts with YWHAZ (physical association). anti tag coimmunoprecipitation, epithelial cell, embryonic kidney cell line, PMID 15324660; affinity chromatography technology, PMID 15324660; coimmunoprecipitation, PMID 15324660
YWHAE interacts with TUBB (physical association). anti tag coimmunoprecipitation, epithelial cell, embryonic kidney cell line, PMID 20462248; affinity chromatography technology, PMID 20462248
YWHAG interacts with TUBB (physical association). anti tag coimmunoprecipitation, epithelial cell, embryonic kidney cell line, PMID 15324660; coimmunoprecipitation, PMID 15324660